Phosphatidylcholine metabolism

Organism: Cryptosporidium parvum Iowa II
Source: Library of Apicomplexan Metabolic Pathways (LAMP)

Phospholipids are crucial components of the cell membrane bilayers. Most of these phospholipids are composed of a diglyceride (diacylglycerol) moiety, a phosphate group and a simple organic molecule such as choline, serine or ethanolamine. The anionic phosphate groups and polar groups such as choline form the hydrophilic heads and the fatty acid chains in diacylglycerol form the hydrophobic tails in the membrane bilayer. A phospholipid with choline as simple organic molecule is phosphatidylcholine and it is also known as lecithin.
The apicomplexan parasites, Plasmodium falciparum and Toxoplasma gondii can de novo synthesise phospholipids such as phosphatidylcholine and phosphatidylethanolamine from choline and ethanolamine respectively [1, 2]. The analysis of the Cryptosporidium genomes showed that they can also de novo synthesise phosphatidylcholine from choline. They also possess the enzymes which catalyse the metabolism of the phospholipids. In contrast to T. gondii phosphatidylcholine metabolism pathway, Cryptosporidium species do not possess the abilities to synthesise choline phosphate from O-phosphoethanolamine and betaine from choline.

Sources and fates of metabolites:
- substrate Choline, from Host
- product Phosphatidylcholine, used in Phosphatidylethanolamine and phosphatidylserine metabolism
- substrate S-adenosylmethionine, from Methionine metabolism
- product S-adenosylhomocysteine, used in Methionine metabolism
- substrate 1,2-Diacylglycerol, from Phosphatidylethanolamine and phosphatidylserine metabolism, Inositol phosphate metabolism
- product sn-glycerol-3P, used in Phosphatidylethanolamine and phosphatidylserine metabolism

Enzymes:
- Choline kinase; EC Number: 2.7.1.32; Gene id: cgd3_2030
- Choline-phosphate cytidylyltransferase; EC Number: 2.7.7.15; Gene id: cgd8_1150
- Diacylglycerol choline phosphotransferase; EC Number: 2.7.8.2; Gene id: cgd4_2790
- Diacylglycerol choline phosphotransferase; EC Number: 2.7.8.2; Gene id: cgd4_390
- Phospholipase A2; EC Number: 3.1.1.4; Gene id: cgd2_4050
- Phospholipase A2; EC Number: 3.1.1.4; Gene id: cgd7_2630
- Lysophospholipase; EC Number: 3.1.1.5; Gene id: cgd6_4080
- Phospholipase C; EC Number: 3.1.4.3; Gene id: cgd4_2560
- Glycerophosphodiester phosphodiesterase; EC Number: 3.1.4.46; Gene id: cgd5_490
- SEC14; EC Number: none; Gene id: cgd1_1240
- SEC14; EC Number: none; Gene id: cgd3_1550
- SEC14; EC Number: none; Gene id: cgd8_3790
